palmitoylsphingomyelin
Mus musculus, Comparative Toxicogenomics Database, MeSH C033171

Interactions in context:
- [LIPC gene mutant form co-treated with LIPG gene mutant form] results in increased abundance of palmitoylsphingomyelin (PMID 24777581)
- LIPG gene mutant form results in increased abundance of palmitoylsphingomyelin (PMID 24777581)
